A compound

## Properties
* Formula: C20H32O5
* Exact mass: 352.2250
* Mol weight: 352.46
* Sequence: 0 Mtk  1 Mtd  2 Man  3 Mte  4 Mtk  5 Mtn  6 Mtn
* Type: PK
* Organism: Streptomyces venezuelae
* Gene: 0-2 pikA1 [UP:Q9ZGI5]; 3-4 pikA2 [UP:Q9ZGI4]; 5 pikA3 [UP:Q9ZGI3]; 6 pikA4 [UP:Q9ZGI2]

## Reactions
* 6 (S)-Methylmalonyl-CoA + Malonyl-CoA + 5 NADPH + 5 H+ <=> this compound + 7 CoA + 7 CO2 + 5 NADP+ + 2 H2O (R06459, EC 2.3.1.240)
* this compound + dTDP-D-desosamine <=> Narbomycin + dTDP (R06461, EC 2.4.1.277)

## Pathways
* Biosynthesis of 12-, 14- and 16-membered macrolides (map00522)
* Metabolic pathways (map01100)
* Biosynthesis of secondary metabolites (map01110)

## Modules
* Pikromycin/methymycin biosynthesis, methylmalonyl-CoA + malonyl-CoA => narbonolide/10-deoxymethynolide => pikromycin/methymycin (M00776)

## Classification
* Lipids > PK  Polyketides > PK04 Macrolides and lactone polyketides

Name of this compound: Narbonolide
KEGG compound C11997

## Cross-references
* PubChem: 14158
* ChEBI: 29650
* NIKKAJI: J342.292E
